Reaction class: N1a-N1b:*-C1a:C5a-C5a
KEGG reaction class RC03279 (atom-type changes at the reaction centre, the different atoms and the matched atoms)

[Substrate-product pairs]
- Protein glutamine / Protein N5-methyl-L-glutamine

[Reactions]
- Protein glutamine + S-Adenosyl-L-methionine <=> Protein N5-methyl-L-glutamine + S-Adenosyl-L-homocysteine (R10806)

[Orthologs]
- release factor glutamine methyltransferase [EC:2.1.1.297] (K02493)
- ribosomal protein L3 glutamine methyltransferase [EC:2.1.1.298] (K07320)
